Reaction: 2-Mercaptoethanol + O-Phospho-L-homoserine <-> Phosphate + S-Ethyl-L-homocysteine (SABIO-RK)
MetaNetX Reaction: MNXR131889

Nicotiana tabacum: cystathionine gamma-synthase (EC 2.5.1.48), CGS1 (Q9ZPL5). Source: Cloning, purification and characterisation of cystathionine gamma-synthase from Nicotiana tabacum (PMID 10595588).
  O-Phospho-L-homoserine + 2-Mercaptoethanol => S-Ethyl-L-homocysteine + Phosphate; cofactor Pyridoxal phosphate; recombinant; pH 7.5, 22 °C; Km(2-Mercaptoethanol) 0.0026 M, concentration(Pyridoxal phosphate) 0.0001 M, concentration(O-Phospho-L-homoserine) 0.01 M, Vmax 1.6e-05 mol s^-1 g^-1, concentration(2-Mercaptoethanol) 0 to 0.001 M